Moore2023 - Gloeocapsopsis dulcis model  (BioModels MODEL2303050001): Alanine, aspartate and glutamate metabolism
Organism: Gloeocapsopsis dulcis
22 reactions.
The model assigns no subsystems; reactions are grouped by the KEGG pathway of their KEGG reaction, so a group may be only a fragment of its pathway.

1. L-Alanine:NAD+ oxidoreductase (deaminating) (rxn00278_c0), EC 1.4.1.1
   H2O + NAD + L-Alanine <-> NADH + NH3 + Pyruvate + H+  (cytosol)

2. L-Alanine:glyoxylate aminotransferase (rxn00272_c0), EC 2.6.1.44
   L-Alanine + Glyoxalate <-> Pyruvate + Glycine  (cytosol)

3. IMP:L-aspartate ligase (GDP-forming) (rxn00838_c0), EC 6.3.4.4
   GTP + L-Aspartate + IMP -> Phosphate + GDP + 2 H+ + Adenylosuccinate  (cytosol)

4. N6-(1,2-dicarboxyethyl)AMP AMP-lyase (fumarate-forming) (rxn00800_c0), EC 4.3.2.2
   Adenylosuccinate <-> AMP + Fumarate  (cytosol)

5. 2-(Nomega-L-arginino)succinate arginine-lyase (fumarate-forming) (rxn00802_c0), EC 4.3.2.1
   L-Argininosuccinate <-> L-Arginine + Fumarate  (cytosol)

6. L-Aspartic acid:oxygen oxidoreductase (deaminating) (rxn00262_c0), EC 1.4.3.16, 1.4.3.2
   H2O + O2 + L-Aspartate -> NH3 + H2O2 + Oxaloacetate  (cytosol)

7. L-Aspartate:2-oxoglutarate aminotransferase (rxn00260_c0), EC 2.6.1.1
   2-Oxoglutarate + L-Aspartate <-> L-Glutamate + Oxaloacetate  (cytosol)

8. L-Glutamate:NADP+ oxidoreductase (transaminating) (rxn00085_c0), EC 1.4.1.13
   NADP + 2 L-Glutamate <-> NADPH + 2-Oxoglutarate + L-Glutamine + H+  (cytosol)

9. L-Glutamate:NAD+ oxidoreductase (deaminating) (rxn00182_c0), EC 1.4.1.4, 1.4.1.2, 1.4.1.3
   H2O + NAD + L-Glutamate <-> NADH + NH3 + 2-Oxoglutarate + H+  (cytosol)

10. hydrogen-carbonate:L-glutamine amido-ligase (ADP-forming, carbamate-phosphorylating) (rxn00414_c0), EC 6.3.5.5
   H2O + 2 ATP + L-Glutamine + H2CO3 -> 2 ADP + Phosphate + L-Glutamate + 2 H+ + Carbamoylphosphate  (cytosol)

11. L-Glutamate:ammonia ligase (ADP-forming) (rxn00187_c0), EC 6.3.1.2
   ATP + NH3 + L-Glutamate -> ADP + Phosphate + L-Glutamine + H+  (cytosol)

12. L-aspartate:L-glutamine amido-ligase (AMP-forming) (rxn00416_c0), EC 6.3.5.4
   H2O + ATP + L-Aspartate + L-Glutamine -> PPi + AMP + L-Glutamate + 2 H+ + L-Asparagine  (cytosol)

13. (S)-1-pyrroline-5-carboxylate:NADP+ oxidoreductase (rxn00504_c0), EC 1.5.1.12
   2 H2O + NADP + 1-Pyrroline-5-carboxylate <-> NADPH + L-Glutamate + H+  (cytosol)

14. L-Glutamate:NADP+ oxidoreductase (deaminating) (rxn00184_c0), EC 1.4.1.4, 1.4.1.3
   H2O + NADP + L-Glutamate -> NADPH + NH3 + 2-Oxoglutarate + H+  (cytosol)

15. L-glutamate 1-carboxy-lyase (4-aminobutanoate-forming) (rxn00194_c0), EC 4.1.1.15
   L-Glutamate + H+ -> CO2 + GABA  (cytosol)

16. L-glutamine:D-fructose-6-phosphate isomerase (deaminating) (rxn00555_c0), EC 2.6.1.16
   L-Glutamine + D-fructose-6-phosphate <-> L-Glutamate + D-Glucosamine phosphate  (cytosol)

17. L-Glutamine amidohydrolase (rxn00189_c0), EC 3.5.1.2, 3.5.1.38, 6.3.5.5, 6.3.5.4
   H2O + L-Glutamine -> NH3 + L-Glutamate  (cytosol)

18. 5-phosphoribosylamine:diphosphate phospho-alpha-D-ribosyltransferase (glutamate-amidating) (rxn00790_c0), EC 2.4.2.14
   H2O + L-Glutamine + PRPP -> PPi + L-Glutamate + H+ + 5-Phosphoribosylamine  (cytosol)

19. Carbamoyl-phosphate:L-aspartate carbamoyltransferase (rxn01018_c0), EC 2.1.3.2
   L-Aspartate + Carbamoylphosphate -> Phosphate + H+ + N-Carbamoyl-L-aspartate  (cytosol)

20. L-Citrulline:L-aspartate ligase (AMP-forming) (rxn01434_c0), EC 6.3.4.5
   ATP + L-Aspartate + Citrulline -> PPi + AMP + 2 H+ + L-Argininosuccinate  (cytosol)

21. Succinate-semialdehyde:NAD+ oxidoreductase (rxn00508_c0), EC 1.2.1.24, 1.2.1.16
   H2O + NAD + 4-Oxobutanoate -> NADH + Succinate + 2 H+  (cytosol)

22. Carbon-dioxide:ammonia ligase (ADP-forming,carbamate-phosphorylating) (rxn00113_c0), EC 6.3.4.16
   H2O + 2 ATP + CO2 + NH3 -> 2 ADP + Phosphate + 3 H+ + Carbamoylphosphate  (cytosol)